Complex: NONO RNA-binding homodimer
Organism: Homo sapiens
Complex Portal accession: CPX-7781
Assembly: Homodimer

RNA-binding complex which is a core component of paraspeckles, discrete subnuclear bodies in the interchromatin nucleoplasmic space, often located adjacent to nuclear specks. Biogenesis and structural integrity of paraspeckles mainly depend on the interaction of NONO, SFPQ, and PSPC1 homo/heterodimers with the long non-coding RNA nuclear-enriched autosomal non-coding transcripts (NEAT1). The complex plays a role in several nuclear processes, such as pre-mRNA splicing, DNA repair, and transcriptional regulation

Properties: The interaction interface is distributed in an extended manner throughout the whole protein, with all four domains contributing to dimer formation.

Gene Ontology: paraspeckles (GO:0042382); RNA polymerase II transcription regulator complex (GO:0090575); RNA binding (GO:0003723)

Components:
- NONO (Non-POU domain-containing octamer-binding protein, UniProt Q15233), 2 copies

Evidence: physical interaction evidence used in manual assertion (ECO:0000353); wwpdb:5IFM
References: PMID 22416126, PMID 35886974, PMID 27303796